Class: G protein-coupled receptor

Ligands:
1. Endogenous: CST-17 [CORT] (agonist, full agonist; pKi 8.5-9.6; human; PMID 9650799, 10598788)
2. Endogenous: SRIF-14 [SST|Sst|Sst] (agonist, full agonist; pIC50 8.2; rat; PMID 9166718)
3. Endogenous: SRIF-14 [SST|Sst|Sst] (agonist, full agonist; pKi 8.4-9.3; human; PMID 9784130, 8769372, 9650799, 10598788, 9600011, 15333679, 7988476, 11520208, 9724791)
4. Endogenous: SRIF-28 [SST|Sst|Sst] (agonist, full agonist; pKi 8.1-9.2; human; PMID 8769372, 9650799, 10598788, 9600011, 15333679, 7988476)
5. β3-tetrapeptide (agonist, full agonist; pKd 7.2-7.5; mouse; PMID 12595949)
6. β3-tetrapeptide (agonist, full agonist; pKd 7.3-7.8; human; PMID 12595949)
7. BIM 23052 (agonist, full agonist; pIC50 8.1; rat; PMID 9166718)
8. BIM 23052 (agonist, full agonist; pKi 8.2-8.6; human; PMID 9650799)
9. BIM 23068 (agonist, full agonist; pKi 8.0; human; PMID 7988476)
10. BIM 23295 (agonist, full agonist; pKi 8.5; human; PMID 9600011)
11. CGP 23996 (agonist, full agonist; pKi 8.6-8.8; human; PMID 9650799, 10598788)
12. Des-AA5-[D-Trp8]SRIF (agonist, full agonist; pIC50 8.7-8.9; human; PMID 15658864)
13. H-c[Cys-Phe-LAgl(NβMe,benzoyl)-DTrp-Lys-Thr-Phe-Cys]-OH (agonist, full agonist; pIC50 8.3; human; PMID 14667212)
14. H-c[Cys-Phe-LAgl(NβMe,benzoyl)-Trp-Lys-Thr-Phe-Cys]-OH (agonist, full agonist; pIC50 8.1-8.6; human; PMID 14667212)
15. H-c[DCys-Phe-LAgl(NβMe,benzoyl)-DTrp-Lys-Thr-Phe-Cys]-OH (agonist, full agonist; pIC50 8.5; human; PMID 14667212)
16. J-2156 (agonist, selective; pKi 8.9; human; PMID 15333679)
17. KE 108 (agonist, full agonist; pIC50 8.8; human; PMID 12450568)
18. L-362,855 (agonist, full agonist; pKi 6.8-7.3; human; PMID 9650799, 10598788)
19. L-803,087 (agonist, full agonist, selective; pKi 9.2; human; PMID 9784130)
20. LY3556050 (agonist, selective; pKi 7.4; human)
21. NNC269100 (agonist, full agonist; pKi 8.2; human; PMID 9822540)
22. [125I]CGP 23996 (agonist, full agonist; pKd 9.4; human; PMID 10598788)
23. [125I]LTT-SRIF-28 (agonist, full agonist; pKd 8.4; human; PMID 9784130)
24. [125I]LTT-SRIF-28 (agonist, full agonist; pIC50 9.6; human; PMID 9650799)
25. [125I]Tyr10-CST14 (agonist, full agonist; pKd 9.4; human; PMID 10598788)
26. [125I]Tyr11-SRIF-14 (agonist, full agonist; pKd 9.0; human; PMID 8483934)
27. consomatin Fj1 (agonist; pEC50 7.7; human; PMID 38746149)
28. cortistatin-14 [Cort|Cort] (agonist, full agonist; pKi 8.6-8.8; human; PMID 9650799, 10598788)
29. veldoreotide (agonist; pIC50 8.1; human; PMID 11145612)
30. BIM 23454 (antagonist; pIC50 6.5; human; PMID 11897676)
31. BIM 23627 (antagonist; pIC50 6.4; human; PMID 11897676)
32. PRL-2915 (antagonist; pKi 6.0; human; PMID 10354394)
33. [D-Tyr8]CYN 154806 (antagonist; pKi 5.8-6.0; human; PMID 12616335)
34. [L-Tyr8]CYN 154806 (antagonist; pKi 6.2-6.5; human; PMID 12616335)
35. analog 32 [PMID:18543899] (antagonist; pIC50 6.3; human; PMID 18543899)

Target: SST4 receptor
Family: Somatostatin receptors
Genes: human SSTR4; mouse Sstr4; rat Sstr4